EC 2.4.1.240: flavonol-3-O-glycoside glucosyltransferase

Reaction catalysed:
- a flavonol 3-O-beta-D-glucosyl-(1->2)-beta-D-glucoside + UDP-alpha-D-glucose = a flavonol 3-O-beta-D-glucosyl-(1->2)-beta-D-glucosyl-(1->2)-beta-D-glucoside + UDP + H(+)
Comments:
- One of three specific glucosyltransferases in pea (Pisum sativum) that successively add a beta-D-glucosyl group first to O-3 of kaempferol, and then to O-2 of the previously added glucosyl group giving the 3-O-sophoroside and then the 3-O-sophorotrioside (see also EC 2.4.1.91 and EC 2.4.1.239).
Class: Transferases (EC 2.-.-.-) > Glycosyltransferases (EC 2.4.-.-) > Hexosyltransferases (EC 2.4.1.-)
Rhea reactions: a flavonol 3-O-beta-D-glucosyl-(1->2)-beta-D-glucoside + UDP-alpha-D-glucose = a flavonol 3-O-beta-D-glucosyl-(1->2)-beta-D-glucosyl-(1->2)-beta-D-glucoside + UDP + H(+) (RHEA:23544)
